# GBAF
Type: complex
Organism: Homo sapiens
Identifier: SIGNOR-C467
Members: ACTL6A, SMARCA2, ACTB, SS18, BCL7A, BCL7C, SMARCC1, SMARCD1, BCL7B, BRD9, BICRA

Targets:
- GBAF (complex) up-regulates Epigenetic_regulation (phenotype) (indirect). PMID 30397315